MNXR196229: R08976

Reaction: C-132-Carboxypyropheophorbide a (MNXM1371497) + H(+) (MNXM1) = CO2 (MNXM13) + pyropheophorbide a (MNXM733061)
Mass and charge balanced.
Compounds:
- C-132-Carboxypyropheophorbide a (MNXM1371497; seedM:cpd18046), C34H32N4O5, charge -2, SMILES C=CC1=C(C)\C2=C\C3=N/C(=C4\C5=N/C(=C\C6=C(CC)C(C)=C(/C=C/1N2)N6)C(C)=C5C(O)=C4C(=O)[O-])[C@@H](CCC(=O)[O-])[C@@H]3C
- H(+) (MNXM1; mnx:PROTON), H, charge 1, SMILES [H+]
- CO2 (MNXM13; chebi:16526), CO2, charge 0, SMILES O=C=O
- pyropheophorbide a (MNXM733061; chebi:58742), C33H33N4O3, charge -1, SMILES C=CC1=C(C)/C2=C/C3=N/C(=C4/CC(=O)C5=C4NC(=C5C)/C=C4\N=C(/C=C/1N2)C(C)=C4CC)[C@@H](CCC(=O)[O-])[C@@H]3C
EC numbers: 3.1.1.82 (pheophorbidase)

The same reaction in each source database:
- ModelSEED rxn15885 (R08976): H+ + C-132-Carboxypyropheophorbide a = CO2 + Pyropheophorbide a
